B2M: innate immunity interactions
Curated in InnateDB. Organism: Homo sapiens.

- HLA-E, B2M, KLRC1 and KLRD1 forms a complex (complex assembly). x-ray crystallography, PMID 18448674
- KLRC1 and KLRD1 directly interacts with HLA-E (direct interaction). surface plasmon resonance, PMID 18083576
- TAP1 physically associates with B2M (physical association). coimmunoprecipitation, epithelial cell, cervical cancer cell line, PMID 17055437